Transport reactions in Lactococcus lactis
Subsystem of Koduru2022 - Lactococcus lactis subsp. lactis IL1403 (BioModels MODEL2210190010), a genome-scale metabolic model of Lactococcus lactis. It holds 156 reactions and 106 genes.

- 2 hydroxy 3 methyl butanoate [cytoplasm] + H [cytoplasm] -> 2 hydroxy 3 methyl butanoate [extracellular] + H [extracellular]. 2 hydroxy 3 methylbutanoate transport, no gene assigned.
- 2 hydroxy 3 methyl pentanoate [cytoplasm] + H [cytoplasm] -> 2 hydroxy 3 methyl pentanoate [extracellular] + H [extracellular]. 2 hydroxy 3 methylpentanoate transport, no gene assigned.
- L 2 hydroxyisocaproate [cytoplasm] + H [cytoplasm] -> L 2 hydroxyisocaproate [extracellular] + H [extracellular]. L 2 hydroxycaproate transport, no gene assigned.
- 2_Methylbutanal [cytoplasm] <-> 2_Methylbutanal [extracellular]. 2 methylbutanal transport, no gene assigned.
- 2 methyl butanoic acid [cytoplasm] + H [cytoplasm] <-> 2 methyl butanoic acid [extracellular] + H [extracellular]. 2 methylbutanoic acid transport H symport, no gene assigned.
- 2 methylpropanoic acid [cytoplasm] + H [cytoplasm] <-> 2 methylpropanoic acid [extracellular] + H [extracellular]. 2 methylpropanoic acid transport H symport, no gene assigned.
- 3_methylbutanal [cytoplasm] <-> 3_methylbutanal [extracellular]. 3 methylbutanal transport, no gene assigned.
- 3 methylbutanoic acid [cytoplasm] + H [cytoplasm] <-> 3 methylbutanoic acid [extracellular] + H [extracellular]. 3 methylbutanoic acid transport H symport, no gene assigned.
- Acetaldehyde [extracellular] <-> Acetaldehyde [cytoplasm]. acetaldehyde reversible transport, no gene assigned.
- N Acetyl D galactosamine [extracellular] + Phosphoenolpyruvate [cytoplasm] -> N acetylgalactosamine 6 phosphate [cytoplasm] + Pyruvate [cytoplasm]. N acetylgalactosamine PTS (EC 2.7.1.69), encoded by COBRAProtein14 and COBRAProtein15.
- H [extracellular] + Pyruvate [extracellular] <-> H [cytoplasm] + Pyruvate [cytoplasm]. pyruvate reversible transport via proton symport, no gene assigned.
- Arbutin [extracellular] + Phosphoenolpyruvate [cytoplasm] <-> Arbutin 6-phosphate [cytoplasm] + Pyruvate [cytoplasm]. arbutin transport via PEP Pyr PTS (EC 2.7.1.69), encoded by COBRAProtein15.
- D-Glucosamine [extracellular] + Phosphoenolpyruvate [cytoplasm] <-> D Glucosamine 6 phosphate [cytoplasm] + Pyruvate [cytoplasm]. D glucosamine transport via PEP Pyr PTS (EC 2.7.1.69), encoded by COBRAProtein15.
- N Acetyl D glucosamine [extracellular] + Phosphoenolpyruvate [cytoplasm] -> N Acetyl D glucosamine 6 phosphate [cytoplasm] + Pyruvate [cytoplasm]. N Acetyl D glucosamine transport via PEPPyr PTS (EC 2.7.1.69), encoded by (COBRAProtein14 and COBRAProtein15) or (COBRAProtein14 and COBRAProtein15).
- N Acetyl D mannosamine [extracellular] + Phosphoenolpyruvate [cytoplasm] -> N Acetyl D mannosamine 6 phosphate [cytoplasm] + Pyruvate [cytoplasm]. N acetyl D mannosamine transport via PTS, no gene assigned.
- (R)-Acetoin [extracellular] <-> (R)-Acetoin [cytoplasm]. R acetoin diffusion, no gene assigned.
- Acetate [extracellular] + H [extracellular] <-> Acetate [cytoplasm] + H [cytoplasm]. acetate transport inout via proton symport, no gene assigned.
- Adenine [extracellular] + H [extracellular] <-> Adenine [cytoplasm] + H [cytoplasm]. adenine transport via proton symport reversible, no gene assigned.
- 2 Aminoethyl phosphonate [extracellular] + ATP [cytoplasm] + H2O [cytoplasm] -> 2 Aminoethyl phosphonate [cytoplasm] + ADP [cytoplasm] + H [cytoplasm] + Phosphate [cytoplasm]. 2 Aminoethyl phosphonate AEP transport via ABC system, encoded by (COBRAProtein47 and COBRAProtein46 and COBRAProtein49) or (COBRAProtein47 and COBRAProtein46 and COBRAProtein48).
- 2_Oxoglutarate [extracellular] + H [extracellular] <-> 2_Oxoglutarate [cytoplasm] + H [cytoplasm]. 2 oxoglutarate transport inout via proton symport, no gene assigned.
- D-Alanine [extracellular] + H [extracellular] <-> D-Alanine [cytoplasm] + H [cytoplasm]. D alanine transport inout via proton symport, encoded by COBRAProtein66 or COBRAProtein67.
- L_Alanine [extracellular] + H [extracellular] <-> L_Alanine [cytoplasm] + H [cytoplasm]. L alanine transport inout via proton symport, encoded by COBRAProtein66 or COBRAProtein67.
- L_Arginine [extracellular] + L_Ornithine [cytoplasm] <-> L_Arginine [cytoplasm] + L_Ornithine [extracellular]. Arginineornithine antiporter, encoded by COBRAProtein78.
- L_Arginine [extracellular] + ATP [cytoplasm] + H2O [cytoplasm] -> ADP [cytoplasm] + L_Arginine [cytoplasm] + H [cytoplasm] + Phosphate [cytoplasm]. L arginine transport via ABC system (EC 3.6.3.21), encoded by COBRAProtein84 and COBRAProtein83 and COBRAProtein82.
- L_Arginine [extracellular] + H [extracellular] -> L_Arginine [cytoplasm] + H [cytoplasm]. L arginine transport in via proton symport, no gene assigned.
- L_Asparagine [extracellular] + H [extracellular] -> L_Asparagine [cytoplasm] + H [cytoplasm]. L asparagine transport in via proton symport, no gene assigned.
- L_Aspartate [extracellular] + H [extracellular] -> L_Aspartate [cytoplasm] + H [cytoplasm]. L aspartate transport in via proton symport, no gene assigned.
- (R,R)-2,3-Butanediol [cytoplasm] <-> (R,R)-2,3-Butanediol [extracellular]. R R butanediol transport inout via diffusion reversible, no gene assigned.
- Benzaldehyde [cytoplasm] <-> Benzaldehyde [extracellular]. benzaldehyde transport, no gene assigned.
- cellobiose [extracellular] + Phosphoenolpyruvate [cytoplasm] -> 6 Phospho beta D glucosyl 1 4 D glucose [cytoplasm] + Pyruvate [cytoplasm]. cellobiose transport via PEPPyr PTS (EC 2.7.1.69), encoded by (COBRAProtein120 and COBRAProtein121 and COBRAProtein122 and COBRAProtein14 and COBRAProtein15 and COBRAProtein119) or (COBRAProtein14 and COBRAProtein15).
- Methanethiol [cytoplasm] <-> Methanethiol [extracellular]. methanethiol diffusion, no gene assigned.
- ATP [cytoplasm] + Choline [extracellular] + H2O [cytoplasm] -> ADP [cytoplasm] + Choline [cytoplasm] + H [cytoplasm] + Phosphate [cytoplasm]. choline transport via ABC system, encoded by COBRAProtein126 and COBRAProtein125.
- CO2 [extracellular] <-> CO2 [cytoplasm]. CO2 transport out via diffusion, no gene assigned.
- L_Cysteine [extracellular] + H [extracellular] -> L_Cysteine [cytoplasm] + H [cytoplasm]. L cysteine transport in via proton symport (EC 2.5.1.54), no gene assigned.
- Dihydroxyacetone [extracellular] <-> Dihydroxyacetone [cytoplasm]. Dihydroxyacetone transport via facilitated diffusion, no gene assigned.
- Diacetyl [cytoplasm] <-> Diacetyl [extracellular]. diacetyl diffusion, no gene assigned.
- Deoxyribose [extracellular] + H [extracellular] -> Deoxyribose [cytoplasm] + H [cytoplasm]. deoxyribose transport in via proton symporter, no gene assigned.
- Ethanol [extracellular] <-> Ethanol [cytoplasm]. ethanol transport inout via diffusion, no gene assigned.
- ATP [cytoplasm] + Fe3 [extracellular] + H2O [cytoplasm] -> ADP [cytoplasm] + Fe3 [cytoplasm] + H [cytoplasm] + Phosphate [cytoplasm]. ferrichrome transport via ABC system, encoded by COBRAProtein209 and COBRAProtein210 and COBRAProtein211.
- ATP [cytoplasm] + Fe2 [extracellular] + H2O [cytoplasm] -> ADP [cytoplasm] + Fe2 [cytoplasm] + H [cytoplasm] + Phosphate [cytoplasm]. iron II transport via ABC system, encoded by COBRAProtein212 or COBRAProtein213.
- Folate [extracellular] + H [extracellular] <-> Folate [cytoplasm] + H [cytoplasm]. folate transport via proton simport, encoded by COBRAProtein218.
- Formate [cytoplasm] -> Formate [extracellular]. formate export via passive diffusion, encoded by COBRAProtein218.
- D_Fructose [extracellular] + Phosphoenolpyruvate [cytoplasm] -> D Fructose 1 phosphate [cytoplasm] + Pyruvate [cytoplasm]. D fructose transport via PEPPyr PTS (EC 2.7.1.69), encoded by (COBRAProtein224 and COBRAProtein14 and COBRAProtein15) or ((COBRAProtein221 or COBRAProtein223 or COBRAProtein222) and COBRAProtein14 and COBRAProtein15).
- Galactitol [extracellular] + Phosphoenolpyruvate [cytoplasm] -> Galactitol 1 phosphate [cytoplasm] + Pyruvate [cytoplasm]. Galactitol transport via PEPPyr PTS (EC 2.7.1.69), encoded by COBRAProtein14 and COBRAProtein15.
- D_Galactose [extracellular] + H [extracellular] -> D_Galactose [cytoplasm] + H [cytoplasm]. D galactose transport in via proton symport, encoded by COBRAProtein241.
- Glycolaldehyde [extracellular] <-> Glycolaldehyde [cytoplasm]. Glycoaldehydye reversible transport, no gene assigned.
- D-Glucose [extracellular] + Phosphoenolpyruvate [cytoplasm] -> D Glucose 6 phosphate [cytoplasm] + Pyruvate [cytoplasm]. D glucose transport via PEPPyr PTS (EC 2.7.1.69), encoded by (COBRAProtein221 or COBRAProtein223 or COBRAProtein222) and COBRAProtein14 and COBRAProtein15.
- ATP [cytoplasm] + L_Glutamine [extracellular] + H2O [cytoplasm] -> ADP [cytoplasm] + L_Glutamine [cytoplasm] + H [cytoplasm] + Phosphate [cytoplasm]. L glutamine transport via ABC system (EC 3.6.3.21), encoded by COBRAProtein258 and COBRAProtein259.
- ATP [cytoplasm] + L_Glutamate [extracellular] + H2O [cytoplasm] -> ADP [cytoplasm] + L_Glutamate [cytoplasm] + H [cytoplasm] + Phosphate [cytoplasm]. L glutamate transport via ABC system (EC 3.6.3.21), encoded by COBRAProtein84 and COBRAProtein83.
- 4_Aminobutanoate [cytoplasm] + L_Glutamate [extracellular] <-> 4_Aminobutanoate [extracellular] + L_Glutamate [cytoplasm]. 4 aminobutyrateglutamate antiport, encoded by COBRAProtein261.
- 4_Aminobutanoate [extracellular] + H [extracellular] <-> 4_Aminobutanoate [cytoplasm] + H [cytoplasm]. 4-aminobutyrate transport in/out via proton symport, encoded by COBRAProtein611.
- ATP [cytoplasm] + Glycine_betaine [extracellular] + H2O [cytoplasm] -> ADP [cytoplasm] + Glycine_betaine [cytoplasm] + H [cytoplasm] + Phosphate [cytoplasm]. glycine betaine transport via ABC system, encoded by (COBRAProtein126 and COBRAProtein125) or (COBRAProtein268 and COBRAProtein267).
- sn Glycerol 3 phosphate [extracellular] + Phosphate [cytoplasm] -> sn Glycerol 3 phosphate [cytoplasm] + Phosphate [extracellular]. Glycerol 3 phosphate phosphate antiporter, encoded by COBRAProtein269.
- Glycerol [extracellular] -> Glycerol [cytoplasm]. glycerol transport via uniport facilitated diffusion, encoded by COBRAProtein270 or COBRAProtein272 or COBRAProtein271.
- Glycine [extracellular] + H [extracellular] <-> Glycine [cytoplasm] + H [cytoplasm]. glycine transport inout via proton symport, encoded by COBRAProtein66 or COBRAProtein67.
- Guanine [extracellular] + H [extracellular] -> Guanine [cytoplasm] + H [cytoplasm]. guanine transport in via proton symport, encoded by COBRAProtein287.
- H2O [extracellular] <-> H2O [cytoplasm]. H2O transport via diffusion, no gene assigned.
- Hydrogen_sulfide [cytoplasm] <-> Hydrogen_sulfide [extracellular]. h2s transport via diffusion, no gene assigned.
- H [extracellular] + L_Histidine [extracellular] -> H [cytoplasm] + L_Histidine [cytoplasm]. L histidine transport in via proton symport, no gene assigned.
- H [extracellular] + Hypoxanthine [extracellular] -> H [cytoplasm] + Hypoxanthine [cytoplasm]. hypoxanthine transport in via proton symport, encoded by COBRAProtein287.
- H [extracellular] + L_Isoleucine [extracellular] <-> H [cytoplasm] + L_Isoleucine [cytoplasm]. L isoeucine transport inout via proton symport, encoded by COBRAProtein316.
- H [extracellular] + Inosine [extracellular] <-> H [cytoplasm] + Inosine [cytoplasm]. inosine transport in via proton symport reversible, no gene assigned.
- H [extracellular] + Lactose [extracellular] <-> H [cytoplasm] + Lactose [cytoplasm]. lactose transport inout via proton symport, no gene assigned.
- H [extracellular] + L_Leucine [extracellular] <-> H [cytoplasm] + L_Leucine [cytoplasm]. L leucine transport inout via proton symport, encoded by COBRAProtein316.
- H [extracellular] + L_Lysine [extracellular] <-> H [cytoplasm] + L_Lysine [cytoplasm]. L lysine transport inout via proton symport, encoded by COBRAProtein331 or COBRAProtein330.
- ATP [cytoplasm] + H2O [cytoplasm] + Maltose [extracellular] -> ADP [cytoplasm] + H [cytoplasm] + Maltose [cytoplasm] + Phosphate [cytoplasm]. maltose transport via ABC system (EC 3.6.3.19), encoded by COBRAProtein340 and COBRAProtein339 and COBRAProtein338.
- H [extracellular] + L_Malate [extracellular] -> H [cytoplasm] + L_Malate [cytoplasm]. L malate transport in via proton symport, no gene assigned.
- D_Mannose [extracellular] + Phosphoenolpyruvate [cytoplasm] -> D Mannose 6 phosphate [cytoplasm] + Pyruvate [cytoplasm]. D mannose transport via PEPPyr PTS (EC 2.7.1.69), encoded by (COBRAProtein221 or COBRAProtein223 or COBRAProtein222) and COBRAProtein14 and COBRAProtein15.
- ATP [cytoplasm] + H2O [cytoplasm] + D_Methionine [extracellular] -> ADP [cytoplasm] + H [cytoplasm] + D-Methionine [cytoplasm] + Phosphate [cytoplasm]. D methionine transport via ABC system, encoded by (COBRAProtein351 and COBRAProtein350 and COBRAProtein348) or (COBRAProtein351 and COBRAProtein350 and COBRAProtein346) or (COBRAProtein351 and COBRAProtein350 and COBRAProtein347) or (COBRAProtein351 and COBRAProtein350 and COBRAProtein349).
- ATP [cytoplasm] + H2O [cytoplasm] + L_Methionine [extracellular] -> ADP [cytoplasm] + H [cytoplasm] + L_Methionine [cytoplasm] + Phosphate [cytoplasm]. L methionine transport via ABC system, encoded by (COBRAProtein351 and COBRAProtein350 and COBRAProtein348) or (COBRAProtein351 and COBRAProtein350 and COBRAProtein347) or (COBRAProtein351 and COBRAProtein350 and COBRAProtein346) or (COBRAProtein351 and COBRAProtein350 and COBRAProtein349).
- H [extracellular] + L_Methionine [extracellular] -> H [cytoplasm] + L_Methionine [cytoplasm]. L methionine transport in via proton symport, no gene assigned.
- D_Mannitol [extracellular] + Phosphoenolpyruvate [cytoplasm] -> D Mannitol 1 phosphate [cytoplasm] + Pyruvate [cytoplasm]. mannitol transport via PEPPyr PTS (EC 2.7.1.69), encoded by COBRAProtein359 and COBRAProtein14 and COBRAProtein15.
- Nicotinate [extracellular] -> Nicotinate [cytoplasm]. Nicotinic acid uptake, no gene assigned.
- Ammonium [extracellular] <-> Ammonium [cytoplasm]. ammonia transport via diffusion, encoded by COBRAProtein369.
- O2 [extracellular] <-> O2 [cytoplasm]. O2 transport in via diffusion, no gene assigned.
- H [extracellular] + Orotate [extracellular] <-> H [cytoplasm] + Orotate [cytoplasm]. Orotic acid transport inout via proton symporter, no gene assigned.
- 4_Aminobenzoate [extracellular] <-> 4_Aminobenzoate [cytoplasm]. para aminobenzoic acid transport, no gene assigned.
- Phenylacetaldehyde [cytoplasm] <-> Phenylacetaldehyde [extracellular]. phenylacetaldehyde transport, no gene assigned.
- Phenylethyl_alcohol [cytoplasm] <-> Phenylethyl_alcohol [extracellular]. phenylethylalcohol transport, no gene assigned.
- H [extracellular] + L_Phenylalanine [extracellular] <-> H [cytoplasm] + L_Phenylalanine [cytoplasm]. L phenylalanine transport inout via proton symport, no gene assigned.
- ATP [cytoplasm] + H2O [cytoplasm] + Phosphate [extracellular] -> ADP [cytoplasm] + H [cytoplasm] + 2 Phosphate [cytoplasm]. phosphate transport via ABC system (EC 3.6.3.27), encoded by COBRAProtein424 and COBRAProtein425 and COBRAProtein426 and COBRAProtein427 and COBRAProtein428 and COBRAProtein429.
- H [extracellular] + (R)-Pantothenate [extracellular] <-> H [cytoplasm] + (R)-Pantothenate [cytoplasm]. Pantothenate reversible transport via proton symport, encoded by COBRAProtein432.
- ATP [cytoplasm] + H2O [cytoplasm] + Diphosphate [extracellular] -> ADP [cytoplasm] + H [cytoplasm] + Phosphate [cytoplasm] + Diphosphate [cytoplasm]. diphosphate transport in via ABC system, encoded by COBRAProtein424 and COBRAProtein425 and COBRAProtein426 and COBRAProtein427 and COBRAProtein428 and COBRAProtein429.
- ATP [cytoplasm] + H2O [cytoplasm] + Putrescine [extracellular] -> ADP [cytoplasm] + H [cytoplasm] + Phosphate [cytoplasm] + Putrescine [cytoplasm]. putrescine transport via ABC system (EC 3.6.3.31), encoded by COBRAProtein462 and COBRAProtein463 and COBRAProtein464 and COBRAProtein465.
- H [extracellular] + Riboflavin [extracellular] -> H [cytoplasm] + Riboflavin [cytoplasm]. riboflavin transport in via proton symport, encoded by COBRAProtein472.
- ATP [cytoplasm] + H2O [cytoplasm] + D_Ribose [extracellular] -> ADP [cytoplasm] + H [cytoplasm] + Phosphate [cytoplasm] + D-Ribose [cytoplasm]. D ribose transport via ABC system (EC 3.6.3.17), encoded by COBRAProtein475 and COBRAProtein474 and COBRAProtein473.
- H [extracellular] + D_Ribose [extracellular] -> H [cytoplasm] + D-Ribose [cytoplasm]. ribose transport in via proton symporter, no gene assigned.
- Phosphoenolpyruvate [cytoplasm] + D-Sorbitol [extracellular] -> Pyruvate [cytoplasm] + D Sorbitol 6 phosphate [cytoplasm]. D sorbitol transport via PEPPyr PTS (EC 2.7.1.69), encoded by COBRAProtein14 and COBRAProtein15.
- H [extracellular] + D-Serine [extracellular] <-> H [cytoplasm] + D-Serine [cytoplasm]. D serine transport inout via proton symport, encoded by COBRAProtein66 or COBRAProtein67.
- H [extracellular] + L_Serine [extracellular] <-> H [cytoplasm] + L_Serine [cytoplasm]. L serine transport inout via proton symport, no gene assigned.
- H [extracellular] + Sulfate [extracellular] -> H [cytoplasm] + Sulfate [cytoplasm]. sulfate transport in via proton symport, encoded by COBRAProtein490.
- ATP [cytoplasm] + H2O [cytoplasm] + Spermidine [extracellular] -> ADP [cytoplasm] + H [cytoplasm] + Phosphate [cytoplasm] + Spermidine [cytoplasm]. spermidine transport via ABC system (EC 3.6.3.31), encoded by COBRAProtein462 and COBRAProtein463 and COBRAProtein464 and COBRAProtein465.
- H [extracellular] + Succinate [extracellular] <-> H [cytoplasm] + Succinate [cytoplasm]. succinate transporter inout via proton symport, no gene assigned.
- Phosphoenolpyruvate [cytoplasm] + Sucrose [extracellular] -> Pyruvate [cytoplasm] + Sucrose 6 phosphate [cytoplasm]. sucrose transport via PEPPyr PTS (EC 2.7.1.69), encoded by (COBRAProtein14 and COBRAProtein15) or (COBRAProtein496 and COBRAProtein14 and COBRAProtein15).
- H [extracellular] + Thymidine [extracellular] -> H [cytoplasm] + Thymidine [cytoplasm]. thymidine transport in via proton symport, no gene assigned.
- ATP [cytoplasm] + H2O [cytoplasm] + Thiamin [extracellular] -> ADP [cytoplasm] + H [cytoplasm] + Phosphate [cytoplasm] + Thiamin [cytoplasm]. thiamine transport via ABC system, encoded by COBRAProtein500.
- H [extracellular] + L_Threonine [extracellular] <-> H [cytoplasm] + L_Threonine [cytoplasm]. L threonine transport inout via proton symporter, no gene assigned.
- Phosphoenolpyruvate [cytoplasm] + Trehalose [extracellular] -> Pyruvate [cytoplasm] + alpha alpha Trehalose 6 phosphate [cytoplasm]. trehalose transport via PEPPyr PTS (EC 2.7.1.69), encoded by COBRAProtein512 and COBRAProtein14 and COBRAProtein15.
- H [extracellular] + L_Tryptophan [extracellular] <-> H [cytoplasm] + L_Tryptophan [cytoplasm]. L tryptophan transport inout via proton symport, no gene assigned.
- H [extracellular] + L_Tyrosine [extracellular] <-> H [cytoplasm] + L_Tyrosine [cytoplasm]. L tyrosine transport inout via proton symport, no gene assigned.
- H [extracellular] + Uracil [extracellular] -> H [cytoplasm] + Uracil [cytoplasm]. uracil transport in via proton symport, encoded by COBRAProtein535.
- H [extracellular] + L_Valine [extracellular] <-> H [cytoplasm] + L_Valine [cytoplasm]. L valine transport inout via proton symport, encoded by COBRAProtein316.
- H [extracellular] + Xanthine [extracellular] -> H [cytoplasm] + Xanthine [cytoplasm]. xanthine transport in via proton symport, encoded by COBRAProtein538.
- ATP [cytoplasm] + H2O [cytoplasm] + Zinc [extracellular] -> ADP [cytoplasm] + H [cytoplasm] + Phosphate [cytoplasm] + Zinc [cytoplasm]. zinc transport in via ABC system, encoded by COBRAProtein540 and COBRAProtein541 and COBRAProtein542.
- D_Galactose [extracellular] + H [extracellular] -> D_Galactose [cytoplasm] + H [cytoplasm]. Galactose proton symporter, no gene assigned.
- H [extracellular] + Melibiose [extracellular] -> H [cytoplasm] + Melibiose [cytoplasm]. melibiose transport in via symport, encoded by COBRAProtein241.
- 1 alpha D Galactosyl myo inositol [extracellular] + H [extracellular] -> 1 alpha D Galactosyl myo inositol [cytoplasm] + H [cytoplasm]. Galactosylinositol transport, encoded by COBRAProtein241.
- L-Ascorbate [extracellular] + H [extracellular] -> L-Ascorbate [cytoplasm] + H [cytoplasm]. vitamin C permease, encoded by COBRAProtein287.
- Biotin [extracellular] + H [extracellular] -> Biotin [cytoplasm] + H [cytoplasm]. Biotin transporter, encoded by COBRAProtein576 or COBRAProtein575.
- CO2 [extracellular] + ATP [cytoplasm] + H2O [cytoplasm] -> CO2 [cytoplasm] + ADP [cytoplasm] + H [cytoplasm] + Phosphate [cytoplasm]. Cobalt transport via ABC system, encoded by (COBRAProtein579 and COBRAProtein580 and COBRAProtein586 and COBRAProtein585 and COBRAProtein584) or (COBRAProtein578 and COBRAProtein581 and COBRAProtein583) or COBRAProtein582.
- CO2 [extracellular] -> CO2 [cytoplasm]. Co cation transporter, encoded by COBRAProtein587 or COBRAProtein588.
- Epimelibiose [extracellular] + H [extracellular] -> Epimelibiose [cytoplasm] + H [cytoplasm]. Epimelibiose transport, encoded by COBRAProtein241.
- D_Fructose [extracellular] + Phosphoenolpyruvate [cytoplasm] -> D Fructose 6 phosphate [cytoplasm] + Pyruvate [cytoplasm]. D-fructose transport via PEP:Pyr PTS (f6p generating) (EC 2.7.1.69), encoded by COBRAProtein223 and COBRAProtein15.
- Galactosylglycerol [extracellular] + H [extracellular] -> Galactosylglycerol [cytoplasm] + H [cytoplasm]. Galactosylglycerol transport, encoded by COBRAProtein241.
- D-Glucose [extracellular] + H [extracellular] -> D-Glucose [cytoplasm] + H [cytoplasm]. D-glucose permease, encoded by COBRAProtein594.
- Glycerol [extracellular] + H [extracellular] -> Glycerol [cytoplasm] + H [cytoplasm]. glycerol uptake facilitator related permease, encoded by COBRAProtein270.
- Kestose (2 fru, 1 glc inulin-type fructo-oligosaccharide) [extracellular] + Phosphoenolpyruvate [cytoplasm] -> Kestose 6 phosphate [cytoplasm] + Pyruvate [cytoplasm]. Kestose transport via PTS system (EC 2.7.1.69), encoded by (COBRAProtein14 and COBRAProtein15) or (COBRAProtein496 and COBRAProtein14 and COBRAProtein15).
- H2O + Kestose 6 phosphate -> D_Fructose + Sucrose 6 phosphate in the cytoplasm. beta-fructofuranosidase(Kestose) (EC 3.2.1.26), encoded by COBRAProtein336.
- Lactose [extracellular] + Sodium [extracellular] -> Lactose [cytoplasm] + Sodium [cytoplasm]. lactose sodium symporter, encoded by COBRAProtein241.
- Mn2 [extracellular] + ATP [cytoplasm] + H2O [cytoplasm] -> Mn2 [cytoplasm] + ADP [cytoplasm] + H [cytoplasm] + Phosphate [cytoplasm]. Manganese transport via ABC system, encoded by (COBRAProtein540 and COBRAProtein598 and COBRAProtein599 and COBRAProtein540) or (COBRAProtein578 and COBRAProtein581 and COBRAProtein583).
- Molybdenum [extracellular] + ATP [cytoplasm] + H2O [cytoplasm] -> Molybdenum [cytoplasm] + ADP [cytoplasm] + H [cytoplasm] + Phosphate [cytoplasm]. Molybdenum transport via ABC system, encoded by COBRAProtein600 and COBRAProtein578 and COBRAProtein581 and COBRAProtein583.
- H [extracellular] + Sodium [cytoplasm] -> H [cytoplasm] + Sodium [extracellular]. Sodium/proton antiporter, encoded by COBRAProtein602 or COBRAProtein601.
- H [extracellular] + Ammonium [extracellular] -> H [cytoplasm] + Ammonium [cytoplasm]. ammonia permease, encoded by COBRAProtein369.
- Nitrate [extracellular] -> Nitrate [cytoplasm]. Nitrate transporter, encoded by COBRAProtein218.
- Nickel [extracellular] + ATP [cytoplasm] + H2O [cytoplasm] -> Nickel [cytoplasm] + ADP [cytoplasm] + H [cytoplasm] + Phosphate [cytoplasm]. Nickel transport via ABC system, encoded by COBRAProtein603 and COBRAProtein578 and COBRAProtein581 and COBRAProtein583.
- H [extracellular] + Stachyose [extracellular] -> H [cytoplasm] + Stachyose [cytoplasm]. Stachyose transport, encoded by COBRAProtein241.
- Sodium [extracellular] + xyloside [extracellular] -> Sodium [cytoplasm] + xyloside [cytoplasm]. Na+/xyloside symporter related transporter, encoded by COBRAProtein241.
- Zinc [extracellular] -> Zinc [cytoplasm]. Zn cation transporter, encoded by COBRAProtein587.
- ATP [cytoplasm] + H2O [cytoplasm] + D-Xylose [extracellular] -> ADP [cytoplasm] + H [cytoplasm] + Phosphate [cytoplasm] + D-Xylose [cytoplasm]. xylose ABC transporter permease, encoded by COBRAProtein473.
- Arabinose [extracellular] <-> L-Arabinose [cytoplasm]. L-arabinoase extracellular transport, no gene assigned.
- N-Acetylmuramate [extracellular] + Phosphoenolpyruvate [cytoplasm] -> N-Acetylmuramic acid 6-phosphate [cytoplasm] + Pyruvate [cytoplasm]. N-acetylmuramate transport via PEP:Pyr PTS (EC 2.7.1.69), encoded by (COBRAProtein14 and COBRAProtein15) or (COBRAProtein14 and COBRAProtein15).
- H [extracellular] + Starch [extracellular] -> H [cytoplasm] + Starch [cytoplasm]. Starch transport via proton symport, no gene assigned.
- H [extracellular] + Raffinose [extracellular] -> H [cytoplasm] + Raffinose [cytoplasm]. Raffinose transport in via symport, encoded by COBRAProtein241.
- H [extracellular] + Mannotriose (beta-1,4) [extracellular] -> H [cytoplasm] + Mannotriose (beta-1,4) [cytoplasm]. Mannotriose transport in via symport, encoded by COBRAProtein241.
- D-Aspartate [extracellular] + H [extracellular] <-> D-Aspartate [cytoplasm] + H [cytoplasm]. D aspartate transport inout via proton symport, encoded by COBRAProtein66.
- ATP [cytoplasm] + H2O [cytoplasm] + L_Isoleucine [extracellular] -> ADP [cytoplasm] + H [cytoplasm] + L_Isoleucine [cytoplasm] + Phosphate [cytoplasm]. L-isoleucine transport via ABC system, encoded by COBRAProtein83.
- ATP [cytoplasm] + H2O [cytoplasm] + L_Leucine [extracellular] -> ADP [cytoplasm] + H [cytoplasm] + L_Leucine [cytoplasm] + Phosphate [cytoplasm]. L-leucine transport via ABC system, encoded by COBRAProtein83.
- L_Malate [extracellular] + Sodium [extracellular] -> L_Malate [cytoplasm] + Sodium [cytoplasm]. Na+/malate symporter, encoded by COBRAProtein614.
- (R)-Acetoin [extracellular] + ATP [cytoplasm] + H2O [cytoplasm] -> (R)-Acetoin [cytoplasm] + ADP [cytoplasm] + H [cytoplasm] + Phosphate [cytoplasm]. Acetoin ABC transporter, encoded by COBRAProtein615.
- ATP [cytoplasm] + H2O [cytoplasm] + L_Valine [extracellular] -> ADP [cytoplasm] + H [cytoplasm] + Phosphate [cytoplasm] + L_Valine [cytoplasm]. L-valine transport via ABC system, encoded by COBRAProtein259 and COBRAProtein83.
- CO2 [cytoplasm] <-> CO2 [extracellular]. cobalt Co2 transport via diffusion, encoded by COBRAProtein588.
- D_Fructose [extracellular] + H [extracellular] -> D_Fructose [cytoplasm] + H [cytoplasm]. Fructose permease, encoded by COBRAProtein630.
- Potassium [extracellular] <-> Potassium [cytoplasm]. Potassium transport, encoded by COBRAProtein636.
- ATP [cytoplasm] + H2O [cytoplasm] + Mn2 [extracellular] -> ADP [cytoplasm] + H [cytoplasm] + Mn2 [cytoplasm] + Phosphate [cytoplasm]. manganese transport via ABC system (EC 3.6.3.35), encoded by COBRAProtein643 or COBRAProtein598 or COBRAProtein599.
- ATP [cytoplasm] + H2O [cytoplasm] + Starch [extracellular] -> ADP [cytoplasm] + Phosphate [cytoplasm] + Starch [cytoplasm]. Starch transport via ABC system, encoded by COBRAProtein338 and COBRAProtein339 and COBRAProtein340.
- H [extracellular] + D-Xylose [extracellular] -> H [cytoplasm] + D-Xylose [cytoplasm]. D-xylose proton-symporter, encoded by COBRAProtein630.
- ATP [cytoplasm] + sn Glycerol 3 phosphate [extracellular] + H2O [cytoplasm] -> ADP [cytoplasm] + sn Glycerol 3 phosphate [cytoplasm] + H [cytoplasm] + Phosphate [cytoplasm]. Glycerol-3-phosphate transport via ABC system, encoded by COBRAProtein647 or COBRAProtein340.
- Citrate [extracellular] + H [extracellular] -> Citrate [cytoplasm] + H [cytoplasm]. citrate transport in via proton symport, no gene assigned. Closed in the default model.
- Citrate [cytoplasm] + H [extracellular] -> Citrate [extracellular] + H [cytoplasm]. citrate transport out via proton antiport, no gene assigned. Closed in the default model.
- Citrate [extracellular] + Sodium [extracellular] -> Citrate [cytoplasm] + Sodium [cytoplasm]. Na+/Citrate symporter, encoded by COBRAProtein614.
- H [extracellular] + L_Lactate [extracellular] <-> H [cytoplasm] + L_Lactate [cytoplasm]. L lactate reversible transport via proton symport, no gene assigned.
- L_Lactate [cytoplasm] + L_Malate [extracellular] -> L_Lactate [extracellular] + L_Malate [cytoplasm]. Malate/Lactate exchange, encoded by COBRAProtein641.
- ATP [cytoplasm] + H2O [cytoplasm] + L_Proline [extracellular] -> ADP [cytoplasm] + H [cytoplasm] + Phosphate [cytoplasm] + L_Proline [cytoplasm]. L proline transport via ABC system, encoded by COBRAProtein268 and COBRAProtein267.
- H [extracellular] + L_Proline [cytoplasm] -> H [cytoplasm] + L_Proline [extracellular]. L proline transport out via proton antiport, no gene assigned.
- Magnesium [extracellular] -> Magnesium [cytoplasm]. Mg cation transporter, encoded by COBRAProtein587 or COBRAProtein588.
- Magnesium [cytoplasm] <-> Magnesium [extracellular]. Magnesium transport, encoded by COBRAProtein588.